UDP-N-acetyl-alpha-D-glucosamine biosynthesis in Francisella tularensis subsp. holarctica (strain FTNF002-00 / FTA)

Class: Nucleotide-sugar biosynthesis

Sub-pathway: N-acetyl-alpha-D-glucosamine 1-phosphate from alpha-D-glucosamine 6-phosphate (route II)
Step 2 of 2: Bifunctional protein GlmU, gene glmU (FTA_0480), UniProt A7NAF3, EC 2.7.7.23, 2.3.1.157
  alpha-D-glucosamine 1-phosphate + acetyl-CoA = N-acetyl-alpha-D-glucosamine 1-phosphate + CoA + H(+) [RHEA:13725]
  N-acetyl-alpha-D-glucosamine 1-phosphate + UTP + H(+) = UDP-N-acetyl-alpha-D-glucosamine + diphosphate [RHEA:13509]
  Cofactors: Mg(2+)
  Location: Cytoplasm
  Evidence for the pathway: by sequence model

Sub-pathway: UDP-N-acetyl-alpha-D-glucosamine from N-acetyl-alpha-D-glucosamine 1-phosphate
Step 1 of 1: Bifunctional protein GlmU, gene glmU (FTA_0480), UniProt A7NAF3, EC 2.7.7.23, 2.3.1.157
  alpha-D-glucosamine 1-phosphate + acetyl-CoA = N-acetyl-alpha-D-glucosamine 1-phosphate + CoA + H(+) [RHEA:13725]
  N-acetyl-alpha-D-glucosamine 1-phosphate + UTP + H(+) = UDP-N-acetyl-alpha-D-glucosamine + diphosphate [RHEA:13509]
  Cofactors: Mg(2+)
  Location: Cytoplasm
  Evidence for the pathway: by sequence model
